Pathway: ppGpp biosynthesis
Organism: Escherichia coli (strain SMS-3-5 / SECEC)

Class: Purine metabolism

Sub-pathway: ppGpp from GTP
Step 2 of 2: Guanosine-5'-triphosphate,3'-diphosphate pyrophosphatase, gene gppA (EcSMS35_4143), UniProt B1LLV2, EC 3.6.1.40
  guanosine 3'-diphosphate 5'-triphosphate + H2O = guanosine 3',5'-bis(diphosphate) + phosphate + H(+) [RHEA:13073]
  Evidence for the pathway: by sequence model
